NPS
Organism: Homo sapiens
Protein name: Neuropeptide S

Receptors in cell-cell communication lists:
1. NPSR1 (Neuropeptide S receptor): listed by Baccin 2019 (via LIANA), CellChatDB (via LIANA), CellChatDB v2, CellPhoneDB (via LIANA), CellPhoneDB v5, CellTalkDB, Cellinker (via LIANA), ConnectomeDB2025, Guide to Pharmacology (via LIANA), HPMR (via LIANA), LIANA consensus, LRdb, NicheNet v1, NicheNet v2, OmniPath ligrecextra, Pavlicev 2017, Ramilowski 2015, connectomeDB2020, iTALK; NPS signalling; secreted signaling; Signaling by Neuropeptide precursor; ligand-receptor; secreted ligand; inferred from the human pair; literature supported; stimulation; PMID 19732772, 15312648
2. ADCYAP1R1 (Pituitary adenylate cyclase-activating polypeptide type I receptor): listed by CellTalkDB, LIANA consensus, LRdb, NicheNet v1, NicheNet v2, OmniPath ligrecextra; predicted; PMID 32196115
3. PTH1R (Parathyroid hormone/parathyroid hormone-related peptide receptor): listed by CellTalkDB, LIANA consensus, LRdb, NicheNet v1, NicheNet v2, OmniPath ligrecextra; predicted; PMID 32196115
4. RAMP2 (Receptor activity-modifying protein 2): listed by CellTalkDB, LIANA consensus, LRdb, NicheNet v1, NicheNet v2, OmniPath ligrecextra; predicted; PMID 32196115
5. TSHR (Thyrotropin receptor): listed by CellTalkDB, LIANA consensus, LRdb, NicheNet v1, NicheNet v2, OmniPath ligrecextra; predicted; PMID 32196115
6. VIPR1 (Vasoactive intestinal polypeptide receptor 1): listed by CellTalkDB, LIANA consensus, LRdb, NicheNet v1, NicheNet v2, OmniPath ligrecextra; predicted; PMID 32196115
7. ADRB2 (Beta-2 adrenergic receptor): listed by CellTalkDB, LIANA consensus, LRdb, NicheNet v2, OmniPath ligrecextra; PMID 32196115
8. ADRB3 (Beta-3 adrenergic receptor): listed by CellTalkDB, LIANA consensus, LRdb, NicheNet v2, OmniPath ligrecextra; PMID 32196115
9. GPR20 (G protein-coupled receptor 20): listed by CellTalkDB, LIANA consensus, LRdb, NicheNet v2, OmniPath ligrecextra; PMID 32196115
10. GPR84 (G protein-coupled receptor 84): listed by CellTalkDB, LIANA consensus, LRdb, NicheNet v2, OmniPath ligrecextra; PMID 32196115
11. RAMP3 (Receptor activity-modifying protein 3): listed by CellTalkDB, LIANA consensus, LRdb, NicheNet v2, OmniPath ligrecextra; PMID 32196115
12. AGTR1 (Type-1 angiotensin II receptor): listed by NicheNet v1; predicted
13. AVPR1A (Vasopressin V1a receptor): listed by NicheNet v1; predicted
14. AVPR1B (Vasopressin V1b receptor): listed by NicheNet v1; predicted
15. AVPR2 (Vasopressin V2 receptor): listed by NicheNet v1; predicted
16. BDKRB1 (B1 bradykinin receptor): listed by NicheNet v1; predicted
17. BDKRB2 (B2 bradykinin receptor): listed by NicheNet v1; predicted
18. CALCR (Calcitonin receptor): listed by NicheNet v1; predicted
19. CALCRL (Calcitonin gene-related peptide type 1 receptor): listed by NicheNet v1; predicted
20. CCKAR (Cholecystokinin receptor type A): listed by NicheNet v1; predicted
21. CCKBR (Gastrin/cholecystokinin type B receptor): listed by NicheNet v1; predicted
22. CRHR1 (Corticotropin-releasing hormone receptor 1): listed by NicheNet v1; predicted
23. CRHR2 (Corticotropin-releasing hormone receptor 2): listed by NicheNet v1; predicted
24. EDNRA (Endothelin-1 receptor): listed by NicheNet v1; predicted
25. EDNRB (Endothelin receptor type B): listed by NicheNet v1; predicted
26. F2R (Proteinase-activated receptor 1): listed by NicheNet v1; predicted
27. F2RL1 (Proteinase-activated receptor 2): listed by NicheNet v1; predicted
28. F2RL2 (Proteinase-activated receptor 3): listed by NicheNet v1; predicted
29. F2RL3 (Proteinase-activated receptor 4): listed by NicheNet v1; predicted
30. FPR2 (N-formyl peptide receptor 2): listed by NicheNet v1; predicted
31. FSHR (Follicle-stimulating hormone receptor): listed by NicheNet v1; predicted
32. GCGR (Glucagon receptor): listed by NicheNet v1; predicted
33. GHRHR (Growth hormone-releasing hormone receptor): listed by NicheNet v1; predicted
34. GHSR (Growth hormone secretagogue receptor type 1): listed by NicheNet v1; predicted
35. GIPR (Gastric inhibitory polypeptide receptor): listed by NicheNet v1; predicted
36. GLP1R (Glucagon-like peptide 1 receptor): listed by NicheNet v1; predicted
37. GLP2R (Glucagon-like peptide 2 receptor): listed by NicheNet v1; predicted
38. GNRHR (Gonadotropin-releasing hormone receptor): listed by NicheNet v1; predicted
39. GRPR (Gastrin-releasing peptide receptor): listed by NicheNet v1; predicted
40. HCRTR1 (Orexin/Hypocretin receptor type 1): listed by NicheNet v1; predicted
41. HCRTR2 (Orexin receptor type 2): listed by NicheNet v1; predicted
42. HRH1 (Histamine H1 receptor): listed by NicheNet v1; predicted
43. HRH2 (Histamine H2 receptor): listed by NicheNet v1; predicted
44. HTR2A (5-hydroxytryptamine receptor 2A): listed by NicheNet v1; predicted
45. HTR2B (5-hydroxytryptamine receptor 2B): listed by NicheNet v1; predicted
46. HTR2C (5-hydroxytryptamine receptor 2C): listed by NicheNet v1; predicted
47. HTR4 (5-hydroxytryptamine receptor 4): listed by NicheNet v1; predicted
48. HTR6 (5-hydroxytryptamine receptor 6): listed by NicheNet v1; predicted
49. HTR7 (5-hydroxytryptamine receptor 7): listed by NicheNet v1; predicted
50. KISS1R (KiSS-1 receptor): listed by NicheNet v1; predicted
51. LHCGR (Lutropin-choriogonadotropic hormone receptor): listed by NicheNet v1; predicted
52. LPAR1 (Lysophosphatidic acid receptor 1): listed by NicheNet v1; predicted
53. LPAR2 (Lysophosphatidic acid receptor 2): listed by NicheNet v1; predicted
54. LPAR4 (Lysophosphatidic acid receptor 4): listed by NicheNet v1; predicted
55. MC1R (Melanocyte-stimulating hormone receptor): listed by NicheNet v1; predicted
56. MC2R (Adrenocorticotropic hormone receptor): listed by NicheNet v1; predicted
57. MC3R (Melanocortin receptor 3): listed by NicheNet v1; predicted
58. MC4R (Melanocortin receptor 4): listed by NicheNet v1; predicted
59. MC5R (Melanocortin receptor 5): listed by NicheNet v1; predicted
60. MCHR1 (Melanin-concentrating hormone receptor 1): listed by NicheNet v1; predicted
61. NMBR (Neuromedin-B receptor): listed by NicheNet v1; predicted
62. NMUR1 (Neuromedin-U receptor 1): listed by NicheNet v1; predicted
63. NMUR2 (Neuromedin-U receptor 2): listed by NicheNet v1; predicted
64. NPFFR1 (Neuropeptide FF receptor 1): listed by NicheNet v1; predicted
65. NPFFR2 (Neuropeptide FF receptor 2): listed by NicheNet v1; predicted
66. NTSR1 (Neurotensin receptor type 1): listed by NicheNet v1; predicted
67. NTSR2 (Neurotensin receptor type 2): listed by NicheNet v1; predicted
68. OXTR (Oxytocin receptor): listed by NicheNet v1; predicted
69. PROKR1 (Prokineticin receptor 1): listed by NicheNet v1; predicted
70. PROKR2 (Prokineticin receptor 2): listed by NicheNet v1; predicted
71. PTH2R (Parathyroid hormone 2 receptor): listed by NicheNet v1; predicted
72. QRFPR (Pyroglutamylated RF-amide peptide receptor): listed by NicheNet v1; predicted
73. RAMP1 (Receptor activity-modifying protein 1): listed by NicheNet v1; predicted
74. RXFP1 (Relaxin receptor 1): listed by NicheNet v1; predicted
75. RXFP2 (Relaxin receptor 2): listed by NicheNet v1; predicted
76. SCTR (Secretin receptor): listed by NicheNet v1; predicted
77. TACR1 (Substance-P receptor): listed by NicheNet v1; predicted
78. TACR2 (Substance-K receptor): listed by NicheNet v1; predicted
79. TACR3 (Neuromedin-K receptor): listed by NicheNet v1; predicted
80. TRHR (Thyrotropin-releasing hormone receptor): listed by NicheNet v1; predicted
81. UTS2R (Urotensin-2 receptor): listed by NicheNet v1; predicted
82. VIPR2 (Vasoactive intestinal polypeptide receptor 2): listed by NicheNet v1; predicted
83. XCR1 (Chemokine XC receptor 1): listed by NicheNet v1; predicted